cygb2 (ZFIN:ZDB-GENE-060920-1)
GO-CAM causal activity model. Organism: Danio rerio.

Annotated activities:
- cygb2 has nitrite reductase activity [direct assay: PMID 26721561]
- cygb2 has oxygen binding [physical interaction: PMID 28671819]